Tight junction
Organism: Homo sapiens
Source: UniProt keyword, keyword

Members (107):
1. AMOT, AMOTL1, ARHGAP17, ARHGEF2, ASH1L, CCDC85C, CGN, CGNL1, CLDN1, CLDN10, CLDN11, CLDN12, CLDN14, CLDN15, CLDN16, CLDN17, CLDN18, CLDN19, CLDN2, CLDN20, CLDN22, CLDN23, CLDN24, CLDN25, CLDN3, CLDN34, CLDN4, CLDN5, CLDN6, CLDN7, CLDN8, CLDN9, CLDND1, CLMP, CRB3, CXADR, CYTH1, CYTH2, CYTH3, DSG3, ECT2, EPB41L4B, EPCAM, EPPK1, ESAM, F11R, FRMD4A, FRMD4B, FRMPD2, IGSF5
2. ILDR1, ILDR2, JAM2, JAM3, LIN7A, LIN7B, LIN7C, LSR, LUZP1, MAGI1, MAGI3, MAPK15, MARVELD2, MARVELD3, MICALL2, MPDZ, MPP7, MTDH, MXRA8, NHS, NPHP1, NPHP4, OCLN, PALS1, PARD3, PARD3B, PARD6A, PARD6B, PARD6G, PATJ, PDCD6IP, PLXDC1, POF1B, POPDC1, RAB13, RIGI, RPGRIP1L, SAPCD2, SH3BP1, SHROOM2, SYMPK, SYNPO, TBCD, TGFBR1, TJAP1, TJP1, TJP2, TJP3, TMEM114, TRAF4
3. UBN1, USP53, VAPA, VASP, WNK4, WWTR1, YAP1